A mathematical model


Rules and equations
- d(Ca)/dt = Qc * (Cv - Ca) / (Va + Vv)
- d(C)/dt = (Q * (Ca - C / P) - R * 1) / V
- B = F * n2 * K2 * Ca / (1 + K2 * F)
- R = ISF * Vmax * fu * C / (Km + fu * C)
- fu = F / (F + B)
- ISF = -8.3212 + 2.0401 * age + 4.1962 * log10(age * 365)
- Cv = Q * C / P / Qc

Parameters
time_environment (time) minute; F = 0.48 micromolar; n2 = 1; K2 = 0.8532 per micromolar; Vmax = 0.009433 flux; Km = 198 micromolar; age = 5; Ca = 6.6685 micromolar; Va = 2148 ml; Vv = 3431 ml; C = 0 micromolar; V = 1454 ml
Q = 1221.34 flow; P = 15.61; Qc = 6445.65 flow

This is Yang2006_Methadone_PKmodel (BioModels MODEL1006230040).

Publication: PMID 16758333

This a model from the article:
Population-based analysis of methadone distribution and metabolism using an age-dependent physiologically based pharmacokinetic model.
Yang F, Tong X, McCarver DG, Hines RN, Beard DA. J Pharmacokinet Pharmacodyn 2006 Aug;33(4):485-518 16758333 ,
Abstract:
Limited pharmacokinetic (PK) and pharmacodynamic (PD) data are available to use in methadone dosing recommendations in pediatric patients for either opioid abstinence or analgesia. Considering the extreme inter-individual variability of absorption and metabolism of methadone, population-based PK would be useful to provide insight into the relationship between dose, blood concentrations, and clinical effects of methadone. To address this need, an age-dependent physiologically based pharmacokinetic (PBPK) model has been constructed to systematically study methadone metabolism and PK. The model will facilitate the design of cost-effective studies that will evaluate methadone PK and PD relationships, and may be useful to guide methadone dosing in children. The PBPK model, which includes whole-body multi-organ distribution, plasma protein binding, metabolism, and clearance, is parameterized based on a database of pediatric PK parameters and data collected from clinical experiments. The model is further tailored and verified based on PK data from individual adults, then scaled appropriately to apply to children aged 0-24 months. Based on measured variability in CYP3A enzyme expression levels and plasma orosomucoid (ORM2) concentrations, a Monte-Carlo-based simulation of methadone kinetics in a pediatric population was performed. The simulation predicts extreme variability in plasma concentrations and clearance kinetics for methadone in the pediatric population, based on standard dosing protocols. In addition, it is shown that when doses are designed for individuals based on prior protein expression information, inter-individual variability in methadone kinetics may be greatly reduced.
This model was taken from the CellML repository and automatically converted to SBML.
The original model was: Yang F, Tong X, McCarver DG, Hines RN, Beard DA. (2006) - version=1.0
The original CellML model was created by:
Catherine Lloyd
The University of Auckland